MNXR189813: ATP:1-phosphatidyl-1D-myo-inositol-4-phosphate 3-phosphotransferase

Reaction: 1-Phosphatidyl-1D-myo-inositol 4-phosphate + 4 H(+) + ATP = 1-Phosphatidyl-1D-myo-inositol 3,4-bisphosphate + ADP
Mass and charge balanced.
Compounds:
- 1-Phosphatidyl-1D-myo-inositol 4-phosphate (MNXM1105932; keggC:C01277), C11H15O16P2*2, charge -3, SMILES [*]C(=O)OC[C@H](COP(=O)([O-])O[C@H]1[C@H](O)[C@@H](O)[C@H](OP(=O)([O-])[O-])[C@@H](O)[C@H]1O)OC([*])=O
- H(+) (MNXM1; mnx:PROTON), H, charge 1, SMILES [H+]
- ATP (MNXM3; chebi:30616), C10H12N5O13P3, charge -4, SMILES NC1=NC=NC2=C1N=CN2[C@@H]1O[C@H](COP(=O)([O-])OP(=O)([O-])OP(=O)([O-])[O-])[C@@H](O)[C@H]1O
- 1-Phosphatidyl-1D-myo-inositol 3,4-bisphosphate (MNXM1106034; keggC:C11554), C11H19O19P3*2, charge 0, SMILES [*]C(=O)OC[C@H](COP(=O)(O)O[C@H]1[C@H](O)[C@@H](O)[C@H](OP(=O)(O)O)[C@@H](OP(=O)(O)O)[C@H]1O)OC([*])=O
- ADP (MNXM40333; chebi:456216), C10H12N5O10P2, charge -3, SMILES NC1=NC=NC2=C1N=CN2[C@@H]1O[C@H](COP(=O)([O-])OP(=O)([O-])[O-])[C@@H](O)[C@H]1O
EC numbers: 2.7.1.154 (phosphatidylinositol-4-phosphate 3-kinase)

The same reaction in each source database:
- KEGG R05795 (ATP:1-phosphatidyl-1D-myo-inositol-4-phosphate 3-phosphotransferase): ATP + 1-Phosphatidyl-1D-myo-inositol 4-phosphate <=> ADP + 1-Phosphatidyl-1D-myo-inositol 3,4-bisphosphate
